A crosstalk between endoplasmic reticulum (ER) stress and p38 mitogen-activated protein kinase (p38 MAPK) pathway in the context of pemphigus
Crosstalk between Signaling Pathways in Pemphigus: A Role for Endoplasmic Reticulum Stress in p38 Mitogen-Activated Protein Kinase Activation?. Gabriel A. Cipolla, et al. Front Immunol. 2017;8:1022. PMC5591886, F2

A model for a crosstalk between endoplasmic reticulum (ER) stress and p38 mitogen-activated protein kinase (p38 MAPK) pathway in the context of pemphigus. Both pemphigus IgG and non-IgG extracellular factors lead to ER stress resulting in C/EBP-homologous protein (CHOP) induction via protein kinase R-like ER kinase (PERK) and activating transcription factor 6 (ATF6). ER stress activates p38 MAPK through the inositol-requiring kinase 1 (IRE1)-apoptosis signal-regulating kinase 1 (ASK1)-MKK6/7 signaling pathway, and CHOP is activated by p38 MAPK. Pemphigus IgG binding preferentially to mature desmoglein (DSG) 1 and/or 3 activates the p38 MAPK pathway, which in turn induces ER stress. Dual-specificity phosphatases (DUSPs), negative regulators of p38 MAPK activation, can be targeted by either non-IgG extracellular factors or intracellular regulatory factors, such as RNAs and proteins, with altered expression or structure. ER stress and p38 MAPK play a critical role in keratinocyte apoptosis, heat shock protein 27 (HSP27) phosphorylation and transcriptional regulation of cytokines. In addition, activation of nuclear factor kappa-light-chain-enhancer of activated B cells (NFκB) and cAMP-responsive element binding protein (CREB) by p38 MAPK signaling pathway positively regulates FURIN transcription, which ultimately facilitates the DSG maturation process. As more mature DSG becomes available on the keratinocyte’s plasma membrane, the entire process restarts, characterizing the positive feedback loop.

Possible Homo sapiens genes, matched automatically to the figure's text: ATF6, FURIN, AAA3
